Relations of Homo sapiens TRMT10C in Comparative Toxicogenomics Database, through Pathway Commons
This database curates links between chemicals and genes. Its gene-to-gene pairs are inferred by rule, often only because both genes are linked to the same chemical, so the cited papers may not show a direct effect.

TRMT10C has its expression controlled by FGF2 [PMID 37664457].
TRMT10C is affected by 2-methylcholine [PMID 21179406]; Bisphenol B [PMID 34186270]; FR900359 [PMID 37730182]; all-trans-retinoic acid [PMID 33167477]; aristolochic acid A [PMID 33212167]; benzo[a]pyrene [PMID 27901495]; bisphenol F [PMID 34186270]; cadmium atom [PMID 35301059]; cyclosporin A [PMID 25562108, 27989131]; dicrotophos [PMID 28302478]; disodium selenite [PMID 18175754]; doxorubicin [PMID 29803840]; ethyl methanesulfonate [PMID 23649840]; hydrogen peroxide [PMID 20044591]; ivermectin [PMID 32959892]; kojic acid [PMID 16595896]; melphalan [PMID 22363485]; methyl methanesulfonate [PMID 23649840]; methylmercury chloride [PMID 28001369]; methylparaben [PMID 31745603]; paracetamol [PMID 21420995, 25704631]; perfluorooctanoic acid [PMID 26879310]; ribonucleotide; urethane [PMID 28818685]; valproic acid [PMID 25979313].